RHEA:64420: L-alanyl-L-proline(out) + H(+)(out) = L-alanyl-L-proline(in) + H(+)(in)

Participants:
- L-alanyl-L-proline [Ala-Pro zwitterion] (outside): CHEBI:155848; formula C8H14N2O3, charge 0; SMILES C[C@H]([NH3+])C(=O)N1CCC[C@H]1C(=O)[O-]
- H(+) [hydron] (outside): CHEBI:15378; formula H, charge 1; SMILES [H+]
- L-alanyl-L-proline [Ala-Pro zwitterion] (inside): CHEBI:155848; formula C8H14N2O3, charge 0; SMILES C[C@H]([NH3+])C(=O)N1CCC[C@H]1C(=O)[O-]
- H(+) [hydron] (inside): CHEBI:15378; formula H, charge 1; SMILES [H+]
Reaction SMILES (left to right): C[C@H]([NH3+])C(=O)N1CCC[C@H]1C(=O)[O-].[H+]>>C[C@H]([NH3+])C(=O)N1CCC[C@H]1C(=O)[O-].[H+]
Status: approved, transport across a membrane, chemically balanced.
Specific form of: a dipeptide(out) + H(+)(out) = a dipeptide(in) + H(+)(in) (RHEA:64392)

Enzymes curated in Swiss-Prot (5 proteins, 5 organisms):
- Homo sapiens (Human): SLC15A1, Solute carrier family 15 member 1 (P46059; physiological direction left-to-right; experimental; PMID:7896779)
- Canis lupus familiaris (Dog) (Canis familiaris): SLC15A1, Solute carrier family 15 member 1 (Q8WMX5; physiological direction left-to-right; by similarity)
- Mus musculus (Mouse): Slc15a1, Solute carrier family 15 member 1 (Q9JIP7; physiological direction left-to-right; by similarity)
- Oryctolagus cuniculus (Rabbit): SLC15A1, Solute carrier family 15 member 1 (P36836; physiological direction left-to-right; by similarity)
- Rattus norvegicus (Rat): Slc15a1, Solute carrier family 15 member 1 (P51574; physiological direction left-to-right; by similarity)

Literature: PMID:7896779
